Regulator: KAT6B (lysine acetyltransferase 6B)
Species: Homo sapiens
Database: CollecTRI2
Regulator class: DNA-binding transcription factor
Content: signed links from curated resources and from text mining of abstracts (ExTRI2); counts in brackets are statements of an increase or a decrease

Activated targets (13):
- CREBBP (CREB binding lysine acetyltransferase): ExTRI2; PMID 11157802
- E2F2 (E2F transcription factor 2): ExTRI2; PMID 34285329
- EIF2AK3 (eukaryotic translation initiation factor 2 alpha kinase 3): ExTRI2; PMID 27447113
- EZH2 (enhancer of zeste 2 polycomb repressive complex 2 subunit): ExTRI2; PMID 34285329
- IL6 (interleukin 6): ExTRI2 (3 up, 0 down); PMID 29268844
- MALAT1 (metastasis associated lung adenocarcinoma transcript 1): ExTRI2; PMID 34638541
- OLIG2 (oligodendrocyte transcription factor 2): ExTRI2; PMID 28925404
- POU5F1 (POU class 5 homeobox 1): ExTRI2; PMID 28925404
- RUNX2 (RUNX family transcription factor 2): GOA; PMID 11965546
- S100A8 (S100 calcium binding protein A8): ExTRI2; PMID 30041677
- SMARCA2 (SWI/SNF related BAF chromatin remodeling complex subunit ATPase 2): ExTRI2; PMID 23524580
- STAT3 (signal transducer and activator of transcription 3): ExTRI2 (2 up, 0 down); PMID 35432536
- VEGFA (vascular endothelial growth factor A): ExTRI2; PMID 30041677

Repressed targets (2):
- RHOC (ras homolog family member C): ExTRI2 (1 up, 1 down); PMID 19572130
- FOXO3 (forkhead box O3): ExTRI2; PMID 35503036

Targets with no sign in the literature, given a positive sign by the database's default rules (2):
- KCNK1 (potassium two pore domain channel subfamily K member 1): ExTRI2; PMID 37144575
- PRKAR1A (protein kinase cAMP-dependent type I regulatory subunit alpha): ExTRI2; PMID 19877887
